A KEGG ortholog group

## Reactions catalysed
1,4-beta-D-Glucan(n+2) + H2O <=> 1,4-beta-D-Glucan(n) + Cellobiose (R06200)
Cellulose + H2O <=> Cellulose + Cellodextrin (R11307)
Cellodextrin <=> Cellobiose (R11308)

## Pathways
Starch and sucrose metabolism (map00500)
Metabolic pathways (map01100)
Two-component system (map02020)

## Functional classification
Enzymes > 3. Hydrolases > 3.2  Glycosylases > 3.2.1  Glycosidases, i.e. enzymes that hydrolyse O- and S-glycosyl compounds > 3.2.1.4  cellulase

This ortholog is endoglucanase.
KEGG ortholog K01179
EC: 3.2.1.4

## Genes in model organisms
Arabidopsis thaliana (thale cress): CEL2, CEL5, GH9B6, GH9C1, GH9C2, KOR2, GH9B1, CEL3, GH9B9, GH9B10, GH9B11, GH9B12, GH9A4, GH9B13, GH9C3, GH9A3, GH9B16, GH9B17, GH9B18, GH9A1
Bacillus subtilis subsp. subtilis 168: eglS
Oryza sativa japonica (Japanese rice): 4324641, GLU5, GLU8, OsCel9E, 4330912, GLU1, GLU2, 4335944, GLU3, GLU6, 4337698, OsCel9C, GLU13, GLU12
Mycobacterium tuberculosis H37Rv: celA1
Synechocystis sp. PCC 6803: slr0897

## Cross-references
COG: COG2730 COG3405 COG5297
GO: 0008810
CAZy: GH5 GH9

## References
Yoshida K and Komae K. A rice family 9 glycoside hydrolase isozyme with broad substrate specificity for hemicelluloses in type II cell walls. Plant Cell Physiol 47:1541-54 (2006) doi:10.1093/pcp/pcl020
